RHEA:14305: proline--tRNA ligase (part 3 of 3)

Enzyme classification: EC 6.1.1.15, proline--tRNA ligase
Equation: tRNA(Pro) + L-proline + ATP = L-prolyl-tRNA(Pro) + AMP + diphosphate
Left side:
- tRNA(Pro): GENERIC:9702; reactive part AMP 3'-end residue (CHEBI:78442)
- L-proline [L-proline zwitterion]: CHEBI:60039; formula C5H9NO2, charge 0; SMILES O=C([O-])[C@@H]1CCC[NH2+]1
- ATP [ATP(4−)]: CHEBI:30616; formula C10H12N5O13P3, charge -4; SMILES Nc1ncnc2c1ncn2[C@@H]1O[C@H](COP(=O)([O-])OP(=O)([O-])OP(=O)([O-])[O-])[C@@H](O)[C@H]1O
Right side:
- L-prolyl-tRNA(Pro): GENERIC:9700; reactive part 3'-(L-prolyl)adenylyl group (CHEBI:78532)
- AMP [adenosine 5'-monophosphate(2−)]: CHEBI:456215; formula C10H12N5O7P, charge -2; SMILES Nc1ncnc2c1ncn2[C@@H]1O[C@H](COP(=O)([O-])[O-])[C@@H](O)[C@H]1O
- diphosphate [diphosphate(3−)]: CHEBI:33019; formula HO7P2, charge -3; SMILES O=P([O-])([O-])OP(=O)([O-])O
Reaction SMILES (left to right): *P(=O)([O-])OC[C@H]1O[C@@H](N2C=NC3=C(N)N=CN=C32)[C@H](O)[C@@H]1O.O=C([O-])[C@@H]1CCC[NH2+]1.NC1=NC=NC2=C1N=CN2[C@@H]1O[C@H](COP(=O)([O-])OP(=O)([O-])OP(=O)([O-])[O-])[C@@H](O)[C@H]1O>>*P(=O)([O-])OC[C@H]1O[C@@H](N2C=NC3=C2N=CN=C3N)[C@H](O)[C@@H]1OC(=O)[C@@H]1CCC[NH2+]1.NC1=NC=NC2=C1N=CN2[C@@H]1O[C@H](COP(=O)([O-])[O-])[C@@H](O)[C@H]1O.O=P([O-])([O-])OP(=O)([O-])O
Status: approved, chemically balanced.
Gene Ontology function: GO:0004827 proline-tRNA ligase activity
Cross-references: EcoCyc PROLINE--TRNA-LIGASE-RXN; MetaCyc PROLINE--TRNA-LIGASE-RXN; KEGG R03661

- Prochlorococcus marinus (strain MIT 9515): proS, Proline--tRNA ligase (A2BVH0; by sequence model)
- Prochlorococcus marinus (strain NATL1A): proS, Proline--tRNA ligase (A2C0W8; by sequence model)
- Prochlorococcus marinus (strain NATL2A): proS, Proline--tRNA ligase (Q46GR7; by sequence model)
- Prochlorococcus marinus (strain SARG / CCMP1375 / SS120): proS, Proline--tRNA ligase (Q7VD75; by sequence model)
- Prochlorococcus marinus subsp. pastoris (strain CCMP1986 / NIES-2087 / MED4): proS, Proline--tRNA ligase (Q7V2H0; by sequence model)
- Prosthecochloris aestuarii (strain DSM 271 / SK 413): proS, Proline--tRNA ligase (B4S9D5; by sequence model)
- Proteus mirabilis (strain HI4320): proS, Proline--tRNA ligase (B4F249; by sequence model)
- Protochlamydia amoebophila (strain UWE25): proS, Proline--tRNA ligase (Q6MBK1; by sequence model)
- Pseudoalteromonas atlantica (strain T6c / ATCC BAA-1087): proS, Proline--tRNA ligase (Q15WD6; by sequence model)
- Pseudoalteromonas translucida (strain TAC 125): proS, Proline--tRNA ligase (Q3IGT7; by sequence model)
- Pseudomonas aeruginosa (strain ATCC 15692 / DSM 22644 / CIP 104116 / JCM 14847 / LMG 12228 / 1C / PRS 101 / PAO1): proS, Proline--tRNA ligase (Q9I502; by sequence model)
- Pseudomonas aeruginosa (strain LESB58): proS, Proline--tRNA ligase (B7UXX6; by sequence model)
- Pseudomonas aeruginosa (strain UCBPP-PA14): proS, Proline--tRNA ligase (Q02IB8; by sequence model)
- Pseudomonas entomophila (strain DSM 28517 / CCUG 61470 / CECT 7985 / L48): proS, Proline--tRNA ligase (Q1I6D7; by sequence model)
- Pseudomonas fluorescens (strain ATCC BAA-477 / NRRL B-23932 / Pf-5): proS, Proline--tRNA ligase (Q4KH98; by sequence model)
- Pseudomonas fluorescens (strain Pf0-1): proS, Proline--tRNA ligase (Q3KH16; by sequence model)
- Pseudomonas paraeruginosa (strain DSM 24068 / PA7) (Pseudomonas aeruginosa (strain PA7)): proS, Proline--tRNA ligase (A6VA16; by sequence model)
- Pseudomonas putida (strain ATCC 47054 / DSM 6125 / CFBP 8728 / NCIMB 11950 / KT2440): proS, Proline--tRNA ligase (Q88NK2; by sequence model)
- Pseudomonas putida (strain ATCC 700007 / DSM 6899 / JCM 31910 / BCRC 17059 / LMG 24140 / F1): proS, Proline--tRNA ligase (A5VZT5; by sequence model)
- Pseudomonas putida (strain GB-1): proS, Proline--tRNA ligase (B0KTK4; by sequence model)
- Pseudomonas putida (strain W619): proS, Proline--tRNA ligase (B1JD82; by sequence model)
- Pseudomonas savastanoi pv. phaseolicola (strain 1448A / Race 6) (Pseudomonas syringae pv. phaseolicola (strain 1448A / Race 6)): proS, Proline--tRNA ligase (Q48FB4; by sequence model)
- Pseudomonas syringae pv. syringae (strain B728a): proS, Proline--tRNA ligase (Q4ZWM2; by sequence model)
- Pseudomonas syringae pv. tomato (strain ATCC BAA-871 / DC3000): proS, Proline--tRNA ligase (Q87Y24; by sequence model)
- Pseudothermotoga lettingae (strain ATCC BAA-301 / DSM 14385 / NBRC 107922 / TMO) (Thermotoga lettingae): proS, Proline--tRNA ligase (A8F3T2; by sequence model)
- Psychrobacter arcticus (strain DSM 17307 / VKM B-2377 / 273-4): proS, Proline--tRNA ligase (Q4FUL6; by sequence model)
- Psychrobacter cryohalolentis (strain ATCC BAA-1226 / DSM 17306 / VKM B-2378 / K5): proS, Proline--tRNA ligase (Q1QDK7; by sequence model)
- Psychrobacter sp. (strain PRwf-1): proS, Proline--tRNA ligase (A5WDG2; by sequence model)
- Psychromonas ingrahamii (strain DSM 17664 / CCUG 51855 / 37): proS, Proline--tRNA ligase (A1SZR1; by sequence model)
- Pyrobaculum aerophilum (strain ATCC 51768 / DSM 7523 / JCM 9630 / CIP 104966 / NBRC 100827 / IM2): proS, Proline--tRNA ligase (Q8ZVQ9; by sequence model)
- Pyrobaculum arsenaticum (strain DSM 13514 / JCM 11321 / PZ6): proS, Proline--tRNA ligase (A4WJ22; by sequence model)
- Pyrobaculum calidifontis (strain DSM 21063 / JCM 11548 / VA1): proS, Proline--tRNA ligase (A3MV50; by sequence model)
- Pyrobaculum islandicum (strain DSM 4184 / JCM 9189 / GEO3): proS, Proline--tRNA ligase (A1RSR6; by sequence model)
- Pyrobaculum neutrophilum (strain DSM 2338 / JCM 9278 / NBRC 100436 / V24Sta) (Thermoproteus neutrophilus): proS, Proline--tRNA ligase (B1Y963; by sequence model)
- Pyrococcus abyssi (strain GE5 / Orsay): proS, Proline--tRNA ligase (Q9V022; by sequence model)
- Pyrococcus furiosus (strain ATCC 43587 / DSM 3638 / JCM 8422 / Vc1): proS, Proline--tRNA ligase (Q8U1C4; by sequence model)
- Pyrococcus horikoshii (strain ATCC 700860 / DSM 12428 / JCM 9974 / NBRC 100139 / OT-3): proS, Proline--tRNA ligase (O58734; by sequence model)
- Ralstonia nicotianae (strain ATCC BAA-1114 / GMI1000) (Ralstonia solanacearum): proS, Proline--tRNA ligase (Q8XVL4; by sequence model)
- Ralstonia pickettii (strain 12J): proS, Proline--tRNA ligase (B2UCU9; by sequence model)
- Rattus norvegicus (Rat): Pars2, Probable proline--tRNA ligase, mitochondrial (Q5M7W7; by similarity)
- Rhizobium etli (strain ATCC 51251 / DSM 11541 / JCM 21823 / NBRC 15573 / CFN 42): proS, Proline--tRNA ligase (Q2K9R4; by sequence model)
- Rhizobium etli (strain CIAT 652): proS, Proline--tRNA ligase (B3PW17; by sequence model)
- Rhizobium johnstonii (strain DSM 114642 / LMG 32736 / 3841) (Rhizobium leguminosarum bv. viciae): proS, Proline--tRNA ligase (Q1MIJ6; by sequence model)
- Rhizobium leguminosarum bv. trifolii (strain WSM2304): proS, Proline--tRNA ligase (B5ZYN2; by sequence model)
- Rhizobium meliloti (strain 1021) (Ensifer meliloti) (Sinorhizobium meliloti): proS, Proline--tRNA ligase (Q92QN2; by sequence model)
- Rhizorhabdus wittichii (strain DSM 6014 / CCUG 31198 / JCM 15750 / NBRC 105917 / EY 4224 / RW1) (Sphingomonas wittichii): proS, Proline--tRNA ligase (A5V8U0; by sequence model)
- Rhodococcus erythropolis (strain PR4 / NBRC 100887): proS, Proline--tRNA ligase (C0ZY88; by sequence model)
- Rhodococcus jostii (strain RHA1): proS1, Proline--tRNA ligase 1 (Q0S235; by sequence model); proS2, Proline--tRNA ligase 2 (Q0SAY4; by sequence model)
- Rhodococcus opacus (strain B4): proS, Proline--tRNA ligase (C1B2Z4; by sequence model)
- Rhodopirellula baltica (strain DSM 10527 / NCIMB 13988 / SH1): proS, Proline--tRNA ligase (Q7UGJ7; by sequence model)
- Rhodopseudomonas palustris (strain ATCC BAA-98 / CGA009): proS, Proline--tRNA ligase (Q6N5P6)
- Rhodopseudomonas palustris (strain BisA53): proS, Proline--tRNA ligase (Q07NK2; by sequence model)
- Rhodopseudomonas palustris (strain BisB18): proS, Proline--tRNA ligase (Q215F8; by sequence model)
- Rhodopseudomonas palustris (strain BisB5): proS, Proline--tRNA ligase (Q135Z6; by sequence model)
- Rhodopseudomonas palustris (strain HaA2): proS, Proline--tRNA ligase (Q2IWW0; by sequence model)
- Rhodopseudomonas palustris (strain TIE-1): proS, Proline--tRNA ligase (B3Q7L2; by sequence model)
- Rhodospirillum rubrum (strain ATCC 11170 / ATH 1.1.1 / DSM 467 / LMG 4362 / NCIMB 8255 / S1): proS, Proline--tRNA ligase (Q2RU19; by sequence model)
- Rickettsia africae (strain ESF-5): proS, Proline--tRNA ligase (C3PNA1; by sequence model)
- Rickettsia akari (strain Hartford): proS, Proline--tRNA ligase (A8GN90; by sequence model)
- Rickettsia bellii (strain OSU 85-389): proS, Proline--tRNA ligase (A8GU77; by sequence model)
- Rickettsia bellii (strain RML369-C): proS, Proline--tRNA ligase (Q1RIC9; by sequence model)
- Rickettsia canadensis (strain McKiel): proS, Proline--tRNA ligase (A8EZ51; by sequence model)
- Rickettsia conorii (strain ATCC VR-613 / Malish 7): proS, Proline--tRNA ligase (Q92I92; by sequence model)
- Rickettsia felis (strain ATCC VR-1525 / URRWXCal2) (Rickettsia azadi): proS, Proline--tRNA ligase (Q4ULX2; by sequence model)
- Rickettsia peacockii (strain Rustic): proS, Proline--tRNA ligase (C4K2D7; by sequence model)
- Rickettsia prowazekii (strain Madrid E): proS, Proline--tRNA ligase (Q9ZDE7; by sequence model)
- Rickettsia rickettsii (strain Iowa): proS, Proline--tRNA ligase (B0BXB9; by sequence model)
- Rickettsia rickettsii (strain Sheila Smith): proS, Proline--tRNA ligase (A8GRW1; by sequence model)
- Rickettsia typhi (strain ATCC VR-144 / Wilmington): proS, Proline--tRNA ligase (Q68WZ3; by sequence model)
- Rippkaea orientalis (strain PCC 8801 / RF-1) (Cyanothece sp. (strain PCC 8801)): proS, Proline--tRNA ligase (B7K1H5; by sequence model)
- Roseiflexus castenholzii (strain DSM 13941 / HLO8): proS, Proline--tRNA ligase (A7NKX0; by sequence model)
- Roseiflexus sp. (strain RS-1): proS, Proline--tRNA ligase (A5UU62; by sequence model)
- Roseobacter denitrificans (strain ATCC 33942 / OCh 114) (Erythrobacter sp. (strain OCh 114)) (Roseobacter denitrificans): proS, Proline--tRNA ligase (Q168E6; by sequence model)
- Rubrobacter xylanophilus (strain DSM 9941 / JCM 11954 / NBRC 16129 / PRD-1): proS, Proline--tRNA ligase (Q1AX25; by sequence model)
- Ruegeria pomeroyi (strain ATCC 700808 / DSM 15171 / DSS-3) (Silicibacter pomeroyi): proS, Proline--tRNA ligase (Q5LUD3; by sequence model)
- Ruegeria sp. (strain TM1040) (Silicibacter sp.): proS, Proline--tRNA ligase (Q1GFI1; by sequence model)
- Ruminiclostridium cellulolyticum (strain ATCC 35319 / DSM 5812 / JCM 6584 / H10) (Clostridium cellulolyticum): proS, Proline--tRNA ligase (B8I5R4; by sequence model)
- Ruthia magnifica subsp. Calyptogena magnifica: proS, Proline--tRNA ligase (A1AW17; by sequence model)
- Saccharolobus islandicus (strain L.S.2.15 / Lassen #1) (Sulfolobus islandicus): proS, Proline--tRNA ligase (C3MQL0; by sequence model)
- Saccharolobus islandicus (strain M.14.25 / Kamchatka #1) (Sulfolobus islandicus): proS, Proline--tRNA ligase (C3MW88; by sequence model)
- Saccharolobus islandicus (strain M.16.27) (Sulfolobus islandicus): proS, Proline--tRNA ligase (C3N6D0; by sequence model)
- Saccharolobus islandicus (strain M.16.4 / Kamchatka #3) (Sulfolobus islandicus): proS, Proline--tRNA ligase (C4KHU5; by sequence model)
- Saccharolobus islandicus (strain Y.G.57.14 / Yellowstone #1) (Sulfolobus islandicus): proS, Proline--tRNA ligase (C3NET8; by sequence model)
- Saccharolobus islandicus (strain Y.N.15.51 / Yellowstone #2) (Sulfolobus islandicus): proS, Proline--tRNA ligase (C3NGV6; by sequence model)
- Saccharolobus solfataricus (strain ATCC 35092 / DSM 1617 / JCM 11322 / P2) (Sulfolobus solfataricus): proS, Proline--tRNA ligase (Q9UWX2; by sequence model)
- Saccharomyces cerevisiae (strain ATCC 204508 / S288c) (Baker's yeast): YHR020W, Putative proline--tRNA ligase YHR020W (P38708); AIM10, Probable proline--tRNA ligase, mitochondrial (P39965)
- Saccharophagus degradans (strain 2-40 / ATCC 43961 / DSM 17024): proS, Proline--tRNA ligase (Q21MA8; by sequence model)
- Salinibacter ruber (strain DSM 13855 / M31): proS, Proline--tRNA ligase (Q2RZJ2; by sequence model)
- Salinispora arenicola (strain CNS-205): proS, Proline--tRNA ligase (A8LYE7; by sequence model)
- Salinispora tropica (strain ATCC BAA-916 / DSM 44818 / JCM 13857 / NBRC 105044 / CNB-440): proS, Proline--tRNA ligase (A4X5V6; by sequence model)
- Salmonella agona (strain SL483): proS, Proline--tRNA ligase (B5F8V6; by sequence model)
- Salmonella arizonae (strain ATCC BAA-731 / CDC346-86 / RSK2980): proS, Proline--tRNA ligase (A9MPG5; by sequence model)
- Salmonella choleraesuis (strain SC-B67): proS, Proline--tRNA ligase (Q57T14; by sequence model)
- Salmonella dublin (strain CT_02021853): proS, Proline--tRNA ligase (B5FJ42; by sequence model)
- Salmonella enteritidis PT4 (strain P125109): proS, Proline--tRNA ligase (B5R434; by sequence model)
- Salmonella gallinarum (strain 287/91 / NCTC 13346): proS, Proline--tRNA ligase (B5R5J8; by sequence model)
- Salmonella heidelberg (strain SL476): proS, Proline--tRNA ligase (B4TK70; by sequence model)
- Salmonella newport (strain SL254): proS, Proline--tRNA ligase (B4SV24; by sequence model)
- Salmonella paratyphi A (strain AKU_12601): proS, Proline--tRNA ligase (B5BAQ2; by sequence model)
- Salmonella paratyphi A (strain ATCC 9150 / SARB42): proS, Proline--tRNA ligase (Q5PD80; by sequence model)
- Salmonella paratyphi B (strain ATCC BAA-1250 / SPB7): proS, Proline--tRNA ligase (A9N0U7; by sequence model)
- Salmonella paratyphi C (strain RKS4594): proS, Proline--tRNA ligase (C0Q6L7; by sequence model)
- Salmonella schwarzengrund (strain CVM19633): proS, Proline--tRNA ligase (B4TYF5; by sequence model)
- Salmonella typhi: proS, Proline--tRNA ligase (Q8XEY9; by sequence model)
- Salmonella typhimurium (strain LT2 / SGSC1412 / ATCC 700720): proS, Proline--tRNA ligase (Q7CR62; by sequence model)
- Schizosaccharomyces pombe (strain 972 / ATCC 24843) (Fission yeast): prs1, Putative proline--tRNA ligase C19C7.06 (O60155); SPBC24C6.03, Probable proline--tRNA ligase, mitochondrial (O74765; by similarity)
- Serratia proteamaculans (strain 568): proS, Proline--tRNA ligase (A8GIB4; by sequence model)
- Shewanella amazonensis (strain ATCC BAA-1098 / SB2B): proS, Proline--tRNA ligase (A1S4R2; by sequence model)
- Shewanella baltica (strain OS155 / ATCC BAA-1091): proS, Proline--tRNA ligase (A3D6H7; by sequence model)
- Shewanella baltica (strain OS185): proS, Proline--tRNA ligase (A6WQB8; by sequence model)
- Shewanella baltica (strain OS195): proS, Proline--tRNA ligase (A9KVR8; by sequence model)
- Shewanella baltica (strain OS223): proS, Proline--tRNA ligase (B8EDD0; by sequence model)
- Shewanella denitrificans (strain OS217 / ATCC BAA-1090 / DSM 15013): proS, Proline--tRNA ligase (Q12L53; by sequence model)
- Shewanella frigidimarina (strain NCIMB 400): proS, Proline--tRNA ligase (Q07ZH1; by sequence model)
- Shewanella halifaxensis (strain HAW-EB4): proS, Proline--tRNA ligase (B0TNJ5; by sequence model)
- Shewanella loihica (strain ATCC BAA-1088 / PV-4): proS, Proline--tRNA ligase (A3QG64; by sequence model)
- Shewanella oneidensis (strain ATCC 700550 / JCM 31522 / CIP 106686 / LMG 19005 / NCIMB 14063 / MR-1): proS, Proline--tRNA ligase (Q8ECI8; by sequence model)
- Shewanella pealeana (strain ATCC 700345 / ANG-SQ1): proS, Proline--tRNA ligase (A8H6J5; by sequence model)
- Shewanella putrefaciens (strain CN-32 / ATCC BAA-453): proS, Proline--tRNA ligase (A4Y8F6; by sequence model)
- Shewanella sp. (strain ANA-3): proS, Proline--tRNA ligase (A0KV13; by sequence model)
- Shewanella sp. (strain MR-4): proS, Proline--tRNA ligase (Q0HKJ4; by sequence model)
- Shewanella sp. (strain MR-7): proS, Proline--tRNA ligase (Q0HWU6; by sequence model)
- Shewanella sp. (strain W3-18-1): proS, Proline--tRNA ligase (A1RI33; by sequence model)
- Shewanella woodyi (strain ATCC 51908 / MS32): proS, Proline--tRNA ligase (B1KNR3; by sequence model)
- Shigella boydii serotype 18 (strain CDC 3083-94 / BS512): proS, Proline--tRNA ligase (B2U338; by sequence model)
- Shigella boydii serotype 4 (strain Sb227): proS, Proline--tRNA ligase (Q325U6; by sequence model)
- Shigella dysenteriae serotype 1 (strain Sd197): proS, Proline--tRNA ligase (Q32JR3; by sequence model)
- Shigella flexneri: proS, Proline--tRNA ligase (Q83MC8; by sequence model)
- Shigella flexneri serotype 5b (strain 8401): proS, Proline--tRNA ligase (Q0T815; by sequence model)
- Shigella sonnei (strain Ss046): proS, Proline--tRNA ligase (Q3Z5G3; by sequence model)
- Shouchella clausii (strain KSM-K16) (Alkalihalobacillus clausii): proS, Proline--tRNA ligase (Q5WFT6; by sequence model)
- Sinorhizobium medicae (strain WSM419) (Ensifer medicae): proS, Proline--tRNA ligase (A6U7Z3; by sequence model)
- Sodalis glossinidius (strain morsitans): proS, Proline--tRNA ligase (Q2NRN0; by sequence model)
- Solibacter usitatus (strain Ellin6076): proS, Proline--tRNA ligase (Q027I0; by sequence model)
- Solidesulfovibrio magneticus (strain ATCC 700980 / DSM 13731 / RS-1) (Desulfovibrio magneticus): proS, Proline--tRNA ligase (C4XTD0; by sequence model)
- Sphingomonas elodea: proS, Proline--tRNA ligase (Q7X2P1; by sequence model)
- Sphingopyxis alaskensis (strain DSM 13593 / LMG 18877 / RB2256) (Sphingomonas alaskensis): proS, Proline--tRNA ligase (Q1GTS7; by sequence model)
- Staphylococcus aureus (strain COL): proS, Proline--tRNA ligase (Q5HGG8; by sequence model)
- Staphylococcus aureus (strain JH1): proS, Proline--tRNA ligase (A6U182; by sequence model)
- Staphylococcus aureus (strain JH9): proS, Proline--tRNA ligase (A5ISE7; by sequence model)
- Staphylococcus aureus (strain MRSA252): proS, Proline--tRNA ligase (Q6GHH2; by sequence model)
- Staphylococcus aureus (strain MSSA476): proS, Proline--tRNA ligase (Q6G9V0; by sequence model)
- Staphylococcus aureus (strain MW2): proS, Proline--tRNA ligase (Q7A120; by sequence model)
- Staphylococcus aureus (strain Mu3 / ATCC 700698): proS, Proline--tRNA ligase (A7X1P3; by sequence model)
- Staphylococcus aureus (strain Mu50 / ATCC 700699): proS, Proline--tRNA ligase (Q99UK9; by sequence model)
- Staphylococcus aureus (strain N315): proS, Proline--tRNA ligase (Q7A5Y3; by sequence model)
- Staphylococcus aureus (strain NCTC 8325 / PS 47): proS, Proline--tRNA ligase (Q2G1Z4; by sequence model)
- Staphylococcus aureus (strain Newman): proS, Proline--tRNA ligase (A6QGG3; by sequence model)
- Staphylococcus aureus (strain USA300 / TCH1516): proS, Proline--tRNA ligase (A8Z3U3; by sequence model)
- Staphylococcus aureus (strain USA300): proS, Proline--tRNA ligase (Q2FHH5; by sequence model)
- Staphylococcus aureus (strain bovine RF122 / ET3-1): proS, Proline--tRNA ligase (Q2YXK5; by sequence model)
- Staphylococcus epidermidis (strain ATCC 12228 / FDA PCI 1200): proS, Proline--tRNA ligase (Q8CST7; by sequence model)
- Staphylococcus epidermidis (strain ATCC 35984 / DSM 28319 / BCRC 17069 / CCUG 31568 / BM 3577 / RP62A): proS, Proline--tRNA ligase (Q5HPS8; by sequence model)
- Staphylococcus haemolyticus (strain JCSC1435): proS, Proline--tRNA ligase (Q4L5W5; by sequence model)
- Staphylococcus saprophyticus subsp. saprophyticus (strain ATCC 15305 / DSM 20229 / NCIMB 8711 / NCTC 7292 / S-41): proS, Proline--tRNA ligase (Q49X48; by sequence model)
- Stenotrophomonas maltophilia (strain K279a): proS, Proline--tRNA ligase (B2FMR5; by sequence model)
- Stenotrophomonas maltophilia (strain R551-3): proS, Proline--tRNA ligase (B4SJ64; by sequence model)
- Streptococcus agalactiae serotype III (strain NEM316): proS, Proline--tRNA ligase (Q8E362; by sequence model)
- Streptococcus agalactiae serotype Ia (strain ATCC 27591 / A909 / CDC SS700): proS, Proline--tRNA ligase (Q3JZ37; by sequence model)
- Streptococcus agalactiae serotype V (strain ATCC BAA-611 / 2603 V/R): proS, Proline--tRNA ligase (Q8DXD8; by sequence model)
- Streptococcus equi subsp. equi (strain 4047): proS, Proline--tRNA ligase (C0M9E6; by sequence model)
- Streptococcus equi subsp. zooepidemicus (strain H70): proS, Proline--tRNA ligase (C0MFA1; by sequence model)
- Streptococcus gordonii (strain Challis / ATCC 35105 / BCRC 15272 / CH1 / DL1 / V288): proS, Proline--tRNA ligase (A8AZA7; by sequence model)
- Streptococcus mutans serotype c (strain ATCC 700610 / UA159): proS, Proline--tRNA ligase (Q8DSJ9; by sequence model)
- Streptococcus pneumoniae (strain 70585): proS, Proline--tRNA ligase (C1CB39; by sequence model)
- Streptococcus pneumoniae (strain ATCC 700669 / Spain 23F-1): proS, Proline--tRNA ligase (B8ZKT3; by sequence model)
- Streptococcus pneumoniae (strain ATCC BAA-255 / R6): proS, Proline--tRNA ligase (Q8DRB0; by sequence model)
- Streptococcus pneumoniae (strain CGSP14): proS, Proline--tRNA ligase (B2ISI9; by sequence model)
- Streptococcus pneumoniae (strain Hungary19A-6): proS, Proline--tRNA ligase (B1I8Z1; by sequence model)
- Streptococcus pneumoniae (strain JJA): proS, Proline--tRNA ligase (C1CC55; by sequence model)
- Streptococcus pneumoniae (strain P1031): proS, Proline--tRNA ligase (C1CIE5; by sequence model)
- Streptococcus pneumoniae (strain Taiwan19F-14): proS, Proline--tRNA ligase (C1CPD8; by sequence model)
- Streptococcus pneumoniae serotype 19F (strain G54): proS, Proline--tRNA ligase (B5E6T8; by sequence model)
- Streptococcus pneumoniae serotype 2 (strain D39 / NCTC 7466): proS, Proline--tRNA ligase (Q04MI4; by sequence model)
- Streptococcus pneumoniae serotype 4 (strain ATCC BAA-334 / TIGR4): proS, Proline--tRNA ligase (Q97SR1; by sequence model)
- Streptococcus pyogenes serotype M1: proS, Proline--tRNA ligase (Q99XY4; by sequence model)
- Streptococcus pyogenes serotype M12 (strain MGAS2096): proS, Proline--tRNA ligase (Q1J9R3; by sequence model)
- Streptococcus pyogenes serotype M12 (strain MGAS9429): proS, Proline--tRNA ligase (Q1JJW2; by sequence model)
- Streptococcus pyogenes serotype M18 (strain MGAS8232): proS, Proline--tRNA ligase (Q8NZB4; by sequence model)
- Streptococcus pyogenes serotype M2 (strain MGAS10270): proS, Proline--tRNA ligase (Q1JEV3; by sequence model)
- Streptococcus pyogenes serotype M28 (strain MGAS6180): proS, Proline--tRNA ligase (Q48R89; by sequence model)
- Streptococcus pyogenes serotype M3 (strain ATCC BAA-595 / MGAS315): proS, Proline--tRNA ligase (P0DG54; by sequence model)
- Streptococcus pyogenes serotype M3 (strain SSI-1): proS, Proline--tRNA ligase (P0DG55; by sequence model)
- Streptococcus pyogenes serotype M4 (strain MGAS10750): proS, Proline--tRNA ligase (Q1J4L9; by sequence model)
- Streptococcus pyogenes serotype M49 (strain NZ131): proS, Proline--tRNA ligase (B5XIL5; by sequence model)
- Streptococcus pyogenes serotype M5 (strain Manfredo): proS, Proline--tRNA ligase (A2RGI4; by sequence model)
- Streptococcus pyogenes serotype M6 (strain ATCC BAA-946 / MGAS10394): proS, Proline--tRNA ligase (Q5X9U7; by sequence model)
- Streptococcus sanguinis (strain SK36): proS, Proline--tRNA ligase (A3CQI5; by sequence model)
- Streptococcus suis (strain 05ZYH33): proS, Proline--tRNA ligase (A4VXT8; by sequence model)
- Streptococcus suis (strain 98HAH33): proS, Proline--tRNA ligase (A4W435; by sequence model)
- Streptococcus thermophilus (strain ATCC BAA-250 / LMG 18311): proS, Proline--tRNA ligase (Q5M674; by sequence model)
- Streptococcus thermophilus (strain ATCC BAA-491 / LMD-9): proS, Proline--tRNA ligase (Q03MK9; by sequence model)
- Streptococcus thermophilus (strain CNRZ 1066): proS, Proline--tRNA ligase (Q5M1N3; by sequence model)
- Streptococcus uberis (strain ATCC BAA-854 / 0140J): proS, Proline--tRNA ligase (B9DTD1; by sequence model)
- Streptomyces avermitilis (strain ATCC 31267 / DSM 46492 / JCM 5070 / NBRC 14893 / NCIMB 12804 / NRRL 8165 / MA-4680): proS2, Proline--tRNA ligase 2 (Q82JV8; by sequence model); proS1, Proline--tRNA ligase 1 (Q82K46; by sequence model)
- Streptomyces coelicolor (strain ATCC BAA-471 / A3(2) / M145): proS, Proline--tRNA ligase (Q9KYR6; by sequence model)
- Streptomyces griseus subsp. griseus (strain JCM 4626 / CBS 651.72 / NBRC 13350 / KCC S-0626 / ISP 5235): proS, Proline--tRNA ligase (B1VYP2; by sequence model)
- Stutzerimonas stutzeri (strain A1501) (Pseudomonas stutzeri): proS, Proline--tRNA ligase (A4VNB4; by sequence model)
- Sulfolobus acidocaldarius (strain ATCC 33909 / DSM 639 / JCM 8929 / NBRC 15157 / NCIMB 11770): proS, Proline--tRNA ligase (Q4J8L4; by sequence model)
- Sulfurihydrogenibium sp. (strain YO3AOP1): proS, Proline--tRNA ligase (B2V6W5; by sequence model)
- Sulfurimonas denitrificans (strain ATCC 33889 / DSM 1251) (Thiomicrospira denitrificans (strain ATCC 33889 / DSM 1251)): proS, Proline--tRNA ligase (Q30S93)
- Sulfurisphaera tokodaii (strain DSM 16993 / JCM 10545 / NBRC 100140 / 7) (Sulfolobus tokodaii): proS, Proline--tRNA ligase (Q971B5; by sequence model)
- Sulfurovum sp. (strain NBC37-1): proS, Proline--tRNA ligase (A6Q7Y7; by sequence model)
- Symbiobacterium thermophilum (strain DSM 24528 / JCM 14929 / IAM 14863 / T): proS, Proline--tRNA ligase (Q67PA6; by sequence model)
- Synechococcus elongatus (strain ATCC 33912 / PCC 7942 / FACHB-805) (Anacystis nidulans R2): proS, Proline--tRNA ligase (Q31LT0; by sequence model)
- Synechococcus sp. (strain ATCC 27144 / PCC 6301 / SAUG 1402/1) (Anacystis nidulans): proS, Proline--tRNA ligase (Q5N044; by sequence model)
- Synechococcus sp. (strain CC9311): proS, Proline--tRNA ligase (Q0I8J8; by sequence model)
- Synechococcus sp. (strain CC9605): proS, Proline--tRNA ligase (Q3ALR5; by sequence model)
- Synechococcus sp. (strain CC9902): proS, Proline--tRNA ligase (Q3AWR9; by sequence model)
- Synechococcus sp. (strain JA-2-3B'a(2-13)) (Cyanobacteria bacterium Yellowstone B-Prime): proS, Proline--tRNA ligase (Q2JMD8; by sequence model)
- Synechococcus sp. (strain JA-3-3Ab) (Cyanobacteria bacterium Yellowstone A-Prime): proS, Proline--tRNA ligase (Q2JSB6; by sequence model)
- Synechococcus sp. (strain RCC307): proS, Proline--tRNA ligase (A5GSC0; by sequence model)
- Synechococcus sp. (strain WH7803): proS, Proline--tRNA ligase (A5GJD3; by sequence model)
- Synechocystis sp. (strain ATCC 27184 / PCC 6803 / Kazusa): proS, Proline--tRNA ligase (P73942; by sequence model)
- Syntrophobacter fumaroxidans (strain DSM 10017 / MPOB): proS, Proline--tRNA ligase (A0LHQ7; by sequence model)
- Syntrophomonas wolfei subsp. wolfei (strain DSM 2245B / Goettingen): proS, Proline--tRNA ligase (Q0AYJ4; by sequence model)
- Syntrophotalea carbinolica (strain DSM 2380 / NBRC 103641 / GraBd1) (Pelobacter carbinolicus): proS, Proline--tRNA ligase (Q3A6R6; by sequence model)
- Syntrophus aciditrophicus (strain SB): proS, Proline--tRNA ligase (Q2LTR7; by sequence model)
- Teredinibacter turnerae (strain ATCC 39867 / T7901): proS, Proline--tRNA ligase (C5BPN9; by sequence model)
- Thermoanaerobacter pseudethanolicus (strain ATCC 33223 / 39E) (Clostridium thermohydrosulfuricum): proS, Proline--tRNA ligase (B0KCH5; by sequence model)
- Thermoanaerobacter sp. (strain X514): proS, Proline--tRNA ligase (B0K5F2; by sequence model)
- Thermobifida fusca (strain YX): proS, Proline--tRNA ligase (Q47RV7; by sequence model)
- Thermococcus kodakarensis (strain ATCC BAA-918 / JCM 12380 / KOD1) (Pyrococcus kodakaraensis (strain KOD1)): proS, Proline--tRNA ligase (Q5JF49; by sequence model)
- Thermodesulfovibrio yellowstonii (strain ATCC 51303 / DSM 11347 / YP87): proS, Proline--tRNA ligase (B5YKW0; by sequence model)
- Thermofilum pendens (strain DSM 2475 / Hrk 5): proS, Proline--tRNA ligase (A1RYD8; by sequence model)
- Thermoplasma acidophilum (strain ATCC 25905 / DSM 1728 / JCM 9062 / NBRC 15155 / AMRC-C165): proS, Proline--tRNA ligase (Q9HJN0; by sequence model)
- Thermoplasma volcanium (strain ATCC 51530 / DSM 4299 / JCM 9571 / NBRC 15438 / GSS1): proS, Proline--tRNA ligase (Q979Q5; by sequence model)
- Thermosipho africanus (strain TCF52B): proS, Proline--tRNA ligase (B7IFB6; by sequence model)
- Thermosipho melanesiensis (strain DSM 12029 / CIP 104789 / BI429): proS, Proline--tRNA ligase (A6LJ40; by sequence model)
- Thermosynechococcus vestitus (strain NIES-2133 / IAM M-273 / BP-1): proS, Proline--tRNA ligase (Q8DKT0; by sequence model)
- Thermotoga maritima (strain ATCC 43589 / DSM 3109 / JCM 10099 / NBRC 100826 / MSB8): proS, Proline--tRNA ligase (Q9WYY4; by sequence model)
- Thermotoga neapolitana (strain ATCC 49049 / DSM 4359 / NBRC 107923 / NS-E): proS, Proline--tRNA ligase (B9KBD7; by sequence model)
- Thermotoga petrophila (strain ATCC BAA-488 / DSM 13995 / JCM 10881 / RKU-1): proS, Proline--tRNA ligase (A5IJQ9; by sequence model)
- Thermotoga sp. (strain RQ2): proS, Proline--tRNA ligase (B1L8Y1; by sequence model)
- Thermus thermophilus (strain ATCC BAA-163 / DSM 7039 / HB27): proS, Proline--tRNA ligase (Q72GF9; by sequence model)
- Thioalkalivibrio sulfidiphilus (strain HL-EbGR7): proS, Proline--tRNA ligase (B8GPP4; by sequence model)
- Thiobacillus denitrificans (strain ATCC 25259 / T1): proS, Proline--tRNA ligase (Q3SH24; by sequence model)
- Tolumonas auensis (strain DSM 9187 / NBRC 110442 / TA 4): proS, Proline--tRNA ligase (C4LBX6; by sequence model)
- Treponema denticola (strain ATCC 35405 / DSM 14222 / CIP 103919 / JCM 8153 / KCTC 15104): proS, Proline--tRNA ligase (Q73KJ8; by sequence model)
- Treponema pallidum (strain DSM 117211 / Nichols): proS, Proline--tRNA ligase (O83195; by sequence model)
- Treponema pallidum subsp. pallidum (strain SS14): proS, Proline--tRNA ligase (B2S2A7; by sequence model)
- Trichlorobacter lovleyi (strain ATCC BAA-1151 / DSM 17278 / SZ) (Geobacter lovleyi): proS, Proline--tRNA ligase (B3E1X5; by sequence model)
- Trichodesmium erythraeum (strain IMS101): proS, Proline--tRNA ligase (Q116D3; by sequence model)
- Trichormus variabilis (strain ATCC 29413 / PCC 7937) (Anabaena variabilis): proS, Proline--tRNA ligase (Q3MAQ7; by sequence model)
- Tropheryma whipplei (strain TW08/27) (Whipple's bacillus): proS, Proline--tRNA ligase (Q83HI1; by sequence model)
- Tropheryma whipplei (strain Twist) (Whipple's bacillus): proS, Proline--tRNA ligase (Q83GR4; by sequence model)
- Trypanosoma brucei brucei (strain 927/4 GUTat10.1): Tb10.389.0630, Proline--tRNA ligase (Q388V7; by similarity)
- Ureaplasma parvum serovar 3 (strain ATCC 27815 / 27 / NCTC 11736): proS, Proline--tRNA ligase (B1AJ93; by sequence model)
- Ureaplasma parvum serovar 3 (strain ATCC 700970): proS, Proline--tRNA ligase (Q9PQ38; by sequence model)
- Ureaplasma urealyticum serovar 10 (strain ATCC 33699 / Western): proS, Proline--tRNA ligase (B5ZBT9; by sequence model)
- Variovorax paradoxus (strain S110): proS, Proline--tRNA ligase (C5CXW9; by sequence model)
- Verminephrobacter eiseniae (strain EF01-2): proS, Proline--tRNA ligase (A1WKI1; by sequence model)
- Vesicomyosocius okutanii subsp. Calyptogena okutanii (strain HA): proS, Proline--tRNA ligase (A5CX68; by sequence model)
- Vibrio atlanticus (strain LGP32) (Vibrio splendidus (strain Mel32)): proS, Proline--tRNA ligase (B7VIT2; by sequence model)
- Vibrio campbellii (strain ATCC BAA-1116): proS, Proline--tRNA ligase (A7N1W0; by sequence model)
- Vibrio cholerae serotype O1 (strain ATCC 39315 / El Tor Inaba N16961): proS, Proline--tRNA ligase (Q9KTM7; by sequence model)
- Vibrio cholerae serotype O1 (strain ATCC 39541 / Classical Ogawa 395 / O395): proS, Proline--tRNA ligase (A5F340; by sequence model)
- Vibrio cholerae serotype O1 (strain M66-2): proS, Proline--tRNA ligase (C3LTC5; by sequence model)
- Vibrio parahaemolyticus serotype O3:K6 (strain RIMD 2210633): proS, Proline--tRNA ligase (Q87MC3; by sequence model)
- Vibrio vulnificus (strain CMCP6): proS, Proline--tRNA ligase (Q8DBH9; by sequence model)
- Vibrio vulnificus (strain YJ016): proS, Proline--tRNA ligase (Q7MIE5; by sequence model)
- Wigglesworthia glossinidia brevipalpis: proS, Proline--tRNA ligase (Q8D1V9; by sequence model)
- Wolbachia pipientis wMel: proS, Proline--tRNA ligase (Q73GW6; by sequence model)
- Wolbachia sp. subsp. Brugia malayi (strain TRS): proS, Proline--tRNA ligase (Q5GTK5; by sequence model)
- Wolbachia sp. subsp. Drosophila simulans (strain wRi): proS, Proline--tRNA ligase (C0R3N5; by sequence model)
- Wolinella succinogenes (strain ATCC 29543 / DSM 1740 / CCUG 13145 / JCM 31913 / LMG 7466 / NCTC 11488 / FDC 602W) (Vibrio succinogenes): proS, Proline--tRNA ligase (Q7M8L1; by sequence model)
- Xanthobacter versatilis: proS, Proline--tRNA ligase (A7INT8; by sequence model)
- Xanthomonas campestris pv. campestris (strain 8004): proS, Proline--tRNA ligase (Q4UQN5; by sequence model)
- Xanthomonas campestris pv. campestris (strain ATCC 33913 / DSM 3586 / NCPPB 528 / LMG 568 / P 25): proS, Proline--tRNA ligase (Q8PCS4; by sequence model)
- Xanthomonas campestris pv. campestris (strain B100): proS, Proline--tRNA ligase (B0RVJ2; by sequence model)
- Xanthomonas citri pv. citri (strain 306): proS, Proline--tRNA ligase (Q8PGP9; by sequence model)
- Xanthomonas euvesicatoria pv. vesicatoria (strain 85-10) (Xanthomonas campestris pv. vesicatoria): proS, Proline--tRNA ligase (Q3BP90; by sequence model)
- Xanthomonas oryzae pv. oryzae (strain KACC10331 / KXO85): proS, Proline--tRNA ligase (Q5H4Q7; by sequence model)
- Xanthomonas oryzae pv. oryzae (strain MAFF 311018): proS, Proline--tRNA ligase (Q2P7I5; by sequence model)
- Xanthomonas oryzae pv. oryzae (strain PXO99A): proS, Proline--tRNA ligase (B2SPG9; by sequence model)
- Xylella fastidiosa (strain 9a5c): proS, Proline--tRNA ligase (Q9PG57; by sequence model)
- Xylella fastidiosa (strain M12): proS, Proline--tRNA ligase (B0U4A7; by sequence model)
- Xylella fastidiosa (strain M23): proS, Proline--tRNA ligase (B2I7W6; by sequence model)
- Xylella fastidiosa (strain Temecula1 / ATCC 700964): proS, Proline--tRNA ligase (Q87B25; by sequence model)
- Yersinia enterocolitica serotype O:8 / biotype 1B (strain NCTC 13174 / 8081): proS, Proline--tRNA ligase (A1JP53; by sequence model)
- Yersinia pestis: proS, Proline--tRNA ligase (Q7CH25; by sequence model)
- Yersinia pestis (strain Pestoides F): proS, Proline--tRNA ligase (A4TL66; by sequence model)
- Yersinia pestis bv. Antiqua (strain Angola): proS, Proline--tRNA ligase (A9R371; by sequence model)
- Yersinia pestis bv. Antiqua (strain Antiqua): proS, Proline--tRNA ligase (Q1CAK9; by sequence model)
- Yersinia pestis bv. Antiqua (strain Nepal516): proS, Proline--tRNA ligase (Q1CFH2; by sequence model)
- Yersinia pseudotuberculosis serotype I (strain IP32953): proS, Proline--tRNA ligase (Q667L4; by sequence model)
- Yersinia pseudotuberculosis serotype IB (strain PB1/+): proS, Proline--tRNA ligase (B2JZ09; by sequence model)
- Yersinia pseudotuberculosis serotype O:1b (strain IP 31758): proS, Proline--tRNA ligase (A7FFJ4; by sequence model)
- Yersinia pseudotuberculosis serotype O:3 (strain YPIII): proS, Proline--tRNA ligase (B1JQI5; by sequence model)
- Zymomonas mobilis subsp. mobilis (strain ATCC 10988 / DSM 424 / LMG 404 / NCIMB 8938 / NRRL B-806 / ZM1): proS, Proline--tRNA ligase (F8DT95; by sequence model)
- Zymomonas mobilis subsp. mobilis (strain ATCC 31821 / ZM4 / CP4): proS, Proline--tRNA ligase (P0DJA8; by sequence model)

Literature: PMID:14217147, PMID:17027500, PMID:16749091, PMID:10966471
